triparacresyl phosphate
Homo sapiens, Comparative Toxicogenomics Database, MeSH C421642

Triparacresyl phosphate results in increased expression of mRNA:
- CPT2, DGAT1, DGAT2, HMGCR, SREBF1, SREBF2 (PMID 30966736)

Triparacresyl phosphate results in decreased expression of mRNA:
- ABCB11 (PMID 39929294)
- CPT1A (PMID 30966736)

Triparacresyl phosphate binds to protein:
- ALB (PMID 39002877)

Triparacresyl phosphate results in decreased expression of protein:
- PPARA (PMID 30966736)

Effects on cell and tissue processes:
- triparacresyl phosphate results in decreased cholesterol homeostasis, in Hep G2 Cells (PMID 30966736)
- [triparacresyl phosphate results in decreased cholesterol homeostasis] which results in increased abundance of Cholesterol, in Hep G2 Cells (PMID 30966736)
- triparacresyl phosphate results in decreased triglyceride homeostasis, in Hep G2 Cells (PMID 30966736)
- [triparacresyl phosphate results in decreased triglyceride homeostasis] which results in increased abundance of Triglycerides, in Hep G2 Cells (PMID 30966736)
